Mechanistic Interrogation of Cell Transformation In Vitro: The Transformics Assay as an Exemplar of Oncotransformation
Mechanistic Interrogation of Cell Transformation In Vitro: The Transformics Assay as an Exemplar of Oncotransformation. Gelsomina Pillo, et al. Int J Mol Sci. 2022 Jul;23(14):7603. PMC9321586, F3

Canonical and non-canonical interferon-mediated signaling pathways. Type 1 interferons (IFN) can trigger signals through the JAK-STAT-mediated canonical pathway and the formation of transcriptional-activator complexes, which translocate into the nucleus and activate the interferon-stimulated response element (ISRE) or IFN-γ-activated site (GAS). The activation of ISRE leads to the transcription of IL-1β, which, in turn, activates the complement cascade. Type 1 IFNs, specifically IFNα, stimulate the activation of IL-22, through IL-22R, which can efficiently stimulate STAT1 and its downstream pathway. IFNs’ non-canonical pathways include IFNα/B signaling via MAPKs pathway, involved in chromatin rearrangement, and IFNα/B signaling via PI3K and NF-kB pathway, involved in survival signals, angiogenesis and cell cycle. The interplay with Toll like receptor (TLR)-mediated pathway is already shown. The activation of T:R by pathogen-associated or damage-associated molecular patterns (PAMPs, DAMPs) triggers the pro-inflammatory NF-kB-mediated signaling pathway, which is inhibited by SOCS3, through the myddosome degradation. Toll-IL1-R receptor activates IL18, which support the activation of NF-kB pathway and interplays with IL-22 to activate MAPK-signaling pathway.

Text mining of the figure suggests these Homo sapiens genes: SOCS3, IRAK2, TRAF6, TAB2, TAB3, TAB1, IRS1, IRS2, TSC2, TSC1, MTOR, EBP, CCND1, RAC1, MKKS, MINK1, MAPKAPK2, STAT2, IRF9, C3
